# RCN3
Organism: Homo sapiens
Identifier: Q96D15
Protein name: Reticulocalbin-3

Regulation collected from pathway and interaction resources:
FOXP3 (Forkhead box protein P3) regulates transcription of RCN3 [HTRIdb; PMID 20554955]
Binding partners, no direction known: HID1 [HPRD, SPIKE; PMID 16189514]; KLHL42 [HPRD, SPIKE; PMID 16189514, 16713569]; PRUNE2 [HPRD, SPIKE; PMID 16189514, 17145710]; SUFU [HPRD, HuRI, InnateDB, IntAct, SPIKE; PMID 16189514, 32296183]

Intercellular roles and location: intracellular